Pathway: tRNA modification
Organism: Bdellovibrio bacteriovorus (strain ATCC 15356 / DSM 50701 / NCIMB 9529 / HD100)

Class: tRNA modification

Member: tRNA-cytidine(32) 2-sulfurtransferase, gene ttcA (Bd2064), UniProt Q6MLE7, EC 2.8.1.-
  cytidine(32) in tRNA + S-sulfanyl-L-cysteinyl-[cysteine desulfurase] + AH2 + ATP => 2-thiocytidine(32) in tRNA + L-cysteinyl-[cysteine desulfurase] + A + AMP + diphosphate + H(+) [RHEA:57048]
  Cofactors: Mg(2+), [4Fe-4S] cluster
  Location: Cytoplasm
  Evidence for the pathway: by sequence model
